Organism: Homo sapiens
Source: Surfaceome, functional category of intercellular communication
Parent category: receptor

Members (6):
CNTNAP1, CNTNAP2, CNTNAP3, CNTNAP3B, CNTNAP4, CNTNAP5

Category: contactinassprot